Pathway figure: Phagocytic receptors and modulating factors functioning in the phagocytosis as well as the antigen-presenting effect to naïve T cells in teleost phagocytic B cells
Paper: Recent Advances on Phagocytic B Cells in Teleost Fish. Liting Wu, et al. Front Immunol. 2020;11:824. PMC7267004, Figure 1
Candidate Homo sapiens genes, from OCR of the figure and alias matching: BCR, CD22, TLR9, CD28, CD80, CD86

Caption: Phagocytic receptors and modulating factors functioning in the phagocytosis as well as the antigen-presenting effect to naïve T cells in teleost phagocytic B cells. (1) Fc, C3a, and C5a receptors presenting at the surface of teleost B cells are involved in phagocytosis. CD22 plays regulatory roles in the micropinocytosis-dependent pathway to internalize large particles by turbot and Japanese flounder IgM+ B cells, but the contribution of BCR remains to be further studied. The PRRs recognize a wide variety of PAMPs to initiate phagocytosis, and TLR9 ligation is mediated by CpG ODN, resulting in the phagocytic capacities of splenic IgM+ B cells being up-regulated. Other PRRs, including RLRs, NLRs, and CLRs, remain to be explored. (2) Some cytokines are involved in the phagocytosis regulation of teleost B cells; specifically, IL-10, CK9, and IFN I-3 up-regulate phagocytosis, while IL-6 and BAFF have no significant effect. Other factors, such as antimicrobial peptide (cathelicidin) or micronutrients (vitamin C), have been proved to have an up-regulation function on teleost B-cell phagocytosis. (3) Pathogens (such as bacteria and viruses) are recognized by teleost B cells and engulfed into a vesicle as phagosome, with subsequent formation of maturated phagolysosome with a lysosome. The phagocytic B cells digest the internalized contents into component parts and proceed to antigen presentation with MHC II, which activates naïve T cells. However, no direct evidence has yet clarified how CD80/86 interact with CD28 in naïve T cells when B cells proceed to antigen presentation. “?” means as yet unknown; “NS” indicates no significant effect; “↑” means up-regulation.
